MNXR152878: Adenosylcobalamin 5'-phosphate synthase

Reaction: adenosylcob(III)inamide-GDP + alpha-ribazole = GMP + adenosylcob(III)alamin + H(+)
Mass and charge balanced.
EC numbers: 2.7.8.26 (adenosylcobinamide-GDP ribazoletransferase)

The same reaction in each source database:
- BiGG ADOCBLS (Adenosylcobalamin 5'-phosphate synthase): Adenosylcobalamin + GMP C10H12N5O8P + H+ = Adenosine-GDP-cobinamide + N1-(alpha-D-ribosyl)-5,6-dimethylbenzimidazole
- KEGG R05223: Cobamide coenzyme + GMP <=> Adenosine-GDP-cobinamide + alpha-Ribazole
- MetaCyc COBALAMINSYN-RXN: adenosylcobinamide-GDP + alpha-ribazole => H+ + adenosylcobalamin + GMP
- Rhea 16049: alpha-ribazole + adenosylcob(III)inamide-GDP = adenosylcob(III)alamin + GMP + H(+)
- SABIO-RK 4834: GMP + Coenzyme B12 = Adenosine-GDP-cobinamide + alpha-Ribazole
- ModelSEED rxn03538 (R05223; Adenosylcobalamin 5'-phosphate synthase; CobS; adenosylcobinamide-GDP ribazoletransferase; adenosylcobinamide-GDP:alpha-ribazole ribazoletransferase; cobalamin (5'-phosphate) synthase; cobalamin synthase; cobalamin-5'-phosphate synthase): alpha-Ribazole + Adenosylcobinamide-GDP = H+ + GMP + Calomide
- ModelSEED rxn19321 (CobS; Adenosylcobalamin 5'-phosphate synthase; COBALAMINSYN-RXN.e; adenosylcobinamide-GDP ribazoletransferase; adenosylcobinamide-GDP:alpha-ribazole ribazoletransferase; cobalamin (5'-phosphate) synthase; cobalamin synthase; cobalamin-5'-phosphate synthase): alpha-Ribazole + Adenosylcobinamide-GDP = H+ + GMP + Calomide
- ModelSEED rxn19322 (CobS; Adenosylcobalamin 5'-phosphate synthase; COBALAMINSYN-RXN.p; adenosylcobinamide-GDP ribazoletransferase; adenosylcobinamide-GDP:alpha-ribazole ribazoletransferase; cobalamin (5'-phosphate) synthase; cobalamin synthase; cobalamin-5'-phosphate synthase): alpha-Ribazole + Adenosylcobinamide-GDP = H+ + GMP + Calomide
